A compound

[Properties]
- Formula: C9H7O3SR

[Reactions]
- (S)-beta-Tyrosyl-[pcp] <=> this compound (R11369)

[Pathways]
- Biosynthesis of enediyne antibiotics (map01059)
- Metabolic pathways (map01100)
- Biosynthesis of secondary metabolites (map01110)

[Modules]
- Maduropeptin beta-hydroxy acid moiety biosynthesis, tyrosine => 3-(4-hydroxyphenyl)-3-oxopropanoyl-PCP (M00828)

This compound is 3-(4-Hydroxyphenyl)-3-oxopropanoyl-[pcp].
KEGG compound C21311
Also called: 4'-Hydroxyphenyl-3-ketopropionyl-[pcp]

[Comment]
- Generic compound in reaction hierarchy
- R = PCP (peptidyl-carrier protein)

[Cross-references]
- PubChem: 319902558
